C4-dicarboxylates (cpd28713) in ModelSEED biochemistry

Synonyms: C4-dicarboxylate; a C4-dicarboxylate

MetaCyc C4-dicarboxylates

Formed in:
- 3 H+ [outside] + C4-dicarboxylates [outside] <=> 3 H+ [inside] + C4-dicarboxylates [inside] (rxn29027)
- 2 H+ [outside] + C4-dicarboxylates [outside] <=> 2 H+ [inside] + C4-dicarboxylates [inside] (rxn46343)